Relations of Homo sapiens PGM5P4-AS1 in Comparative Toxicogenomics Database, through Pathway Commons

PGM5P4-AS1 is affected by propofol [PMID 35238236].